MNXR123998: protein translocation

Reaction: a Tat pathway substrate protein (MNXM1566648) [side 1] = a Tat pathway substrate protein (MNXM1566648) [side 2]
Mass and charge balanced. Transport between compartments.

The same reaction in each source database:
- MetaCyc TRANS-RXN0-181 (protein translocation): a Tat pathway substrate protein [inside] => a Tat pathway substrate protein [outside]
